Glycerophospholipid metabolism in Thermotoga sp. RQ7
Subsystem of Gautam2020-Metabolic network of Thermotoga sp. Strain RQ7 (BioModels BIOMD0000001092), a genome-scale metabolic model of Thermotoga sp. RQ7. It holds 1 reaction and 2 genes.
The model assigns no subsystems; reactions are grouped by the KEGG pathway of their KEGG reaction, so a group may be only a fragment of its pathway.

1. Glycerol 3 phosphate dehydrogenase NAD, EC 1.1.1.8, 1.1.1.94
   Glycerone_phosphate + H + NADH; Nicotinamide adenine dinucleotide - reduced ⇌ Glycerol 3-phosphate + NAD  (cytosol)
   Genes: TRQ7_RS03045 or TRQ7_RS06660
   Rhea 11092, 11093; KEGG R00842; MetaNetX MNXR99876